# BCR-ABL (p185 fusion protein)-GRB2 complex

Organism: Homo sapiens

## Subunits
Acute lymphocytic leukemia (ALL) BCR-ABL mRNA encoding P185-ALL-ABL protein (UniProt Q13745)
Growth factor receptor-bound protein 2 (GRB2, UniProt P62993). Isoform GRB3-3 does not bind to phosphorylated epidermal growth factor receptor (EGFR) but inhibits EGF-induced transactivation of a RAS-responsive element. Isoform GRB3-3 acts as a dominant negative protein over GRB2 and by suppressing proliferative signals, may trigger active programmed cell death